MNXR184609: medium-chain acyl-CoA ligase

Reaction: 4-hydroxy-valeric acid (MNXM1091959) + ATP (MNXM3) + CoA (MNXM727276) = diphosphate (MNXM11) + H(+) (MNXM1) + AMP (MNXM728294) + 4-hydroxypentanoyl-CoA (MNXM818743)
Mass and charge balanced.
EC numbers: 6.2.1.2 (medium-chain acyl-CoA ligase)

The same reaction in each source database:
- MetaCyc RXN-19192: 4-hydroxypentanoate + coenzyme A + ATP => 4-hydroxypentanoyl-CoA + AMP + diphosphate
- ModelSEED rxn42439: ATP + CoA + 4-hydroxypentanoate = PPi + AMP + H+ + 4-hydroxypentanoyl-CoA
